Olfr669 (MGI:MGI:3030503)
Organism: Mus musculus
Type: Gene Ontology causal activity model

Annotated activities:
- Or52n5 acts causally upstream of or within G protein-coupled receptor signaling pathway [sequence alignment: PMID 14611657]
- Or52n5 acts causally upstream of or within sensory perception of smell [sequence alignment: PMID 14611657]
- Or52n5 has olfactory receptor activity [sequence alignment: PMID 14611657]
Other statements:
- Or52n5 (located in membrane) [sequence alignment: PMID 14611657]